# Meclozine (BAN)
KEGG drug D08163
Also called: Meclizine; Nevidoxine (TN)

[Properties]
Formula: C25H27ClN2
Exact mass: 390.1863
Mol weight: 390.95

[Efficacy]
Anti-emetic, H1 receptor antagonist

[Targets]
HRH1

[Pathways of the targets]
Neuroactive ligand-receptor interaction (hsa04080)
Inflammatory mediator regulation of TRP channels (hsa04750)

[Class]
Anti-allergic agent
DG01557  Histamine receptor antagonist
DG01482  Histamine receptor H1 antagonist

[Classification]
Anatomical Therapeutic Chemical (ATC) classification > R RESPIRATORY SYSTEM > R06 ANTIHISTAMINES FOR SYSTEMIC USE > R06A ANTIHISTAMINES FOR SYSTEMIC USE > R06AE Piperazine derivatives > R06AE05 Meclozine
Risk category of Japanese OTC drugs > Second-class OTC drugs > Inorganic and organic chemicals > Meclizine hydrochloride
Drug groups > Anti-allergic agent > DG01557  Histamine receptor antagonist > DG01482  Histamine receptor H1 antagonist > DG01106  Meclozine
Target-based classification of drugs > G Protein-coupled receptors > Rhodopsin family > Histamine > HRH1

[Comment]
Same as: C07116
ATC code: R06AE05
Chemical structure group: DG01106
Product (DG01106): D01317<US>

[Cross-references]
CAS: 569-65-3
PubChem: 96024853
LigandBox: D08163
NIKKAJI: J6.532C
